Automatic matches of the figure's words to Homo sapiens gene names (unchecked): ERF, MAPK3, MAPK12, MAPK10, MAPK13, MAPK9, MAPK11, MAPK8, MAPK14, MAPK1

Caption: A proposed model showing the concerted effects of ATP and OGA on plant cell signal transduction pathways mediating stress, wound and defense responses. Wounding releases ATP and OGA into the plant cell wall space, each binding to distinct receptors. Activation of the ATP receptor leads to an influx of calcium from the ECM through a cation channel (either directly or indirectly), whereas activation of the OGA receptor leads to a release of calcium from unknown internal stores []. Downstream production of reactive oxygen species (ROS) could represent a point of convergence, inducing an increase in the levels of the stress hormone ethylene. MAPK family members likely interact with the signaling pathway at multiple points [–], and it is the concerted effects of all of these signaling mechanisms that ultimately alter gene expression. The dotted line refers to post-translational regulation of key wound and stress enzymes by MAPK activity.
Paper: Plant responses to extracellular nucleotides: Cellular processes and biological effects. Collene R. Jeter, et al. Purinergic Signal. 2006 Sep;2(3):443-449. PMC2254475, F3
Pathway figure: ATP and OGA on plant cell signal transduction pathways mediating stress, wound and defense responses
